Kinase: Wnk1 (WNK lysine deficient protein kinase 1)
Species: Rattus norvegicus
Database: PhosphoSitePlus kinase-substrate dataset
Notation: residue and position, then seven residues on each side, with modifiable residues in lower case

Substrates (2):
- Wnk1 (WNK lysine deficient protein kinase 1): S378 LATLKRAsFAKsVIG in Pkinase (in vitro); S382 KRAsFAKsVIGTPEF in Pkinase (in vitro)
- Wnk4 (WNK lysine deficient protein kinase 4): S332 KRASFAKsVIGTPEF in Pkinase (in vitro)
